# hsa-miR-6783-5p

Organism: Homo sapiens
Source: miRTarBase
Content: experimentally tested microRNA to target interactions; genes are those of the organism named

Weak evidence from HITS-CLIP, PMID 19536157 (5):
ARL6IP4, KIF6, LY6K, OGG1, ZBTB8A

Weak evidence from HITS-CLIP, PMID 23313552 (3):
H3C2, PLA2G4A, SELENOI

Weak evidence from HITS-CLIP, PMID 23824327 (6):
TNS1 STK17A LRRC15 SIRPA PPIA TMCC2

Weak evidence from HITS-CLIP, PMID 24906430 (2):
- CHST11 (carbohydrate sulfotransferase 11)
- TREML2 (triggering receptor expressed on myeloid cells like 2)

Weak evidence from PAR-CLIP, PMID 20371350 (7):
- COA1 (cytochrome c oxidase assembly factor 1)
- FAM228A (family with sequence similarity 228 member A)
- HSPB6 (heat shock protein family B (small) member 6)
- RTN3 (reticulon 3)
- THRAP3 (thyroid hormone receptor associated protein 3)
- USP45 (ubiquitin specific peptidase 45)
- VAV3 (vav guanine nucleotide exchange factor 3)

Weak evidence from PAR-CLIP, PMID 21572407 (6):
GABPA, ATXN7L3B, HEYL, GRB2, HOXD13, PIP4P1

Weak evidence from PAR-CLIP, PMID 22012620 (2):
- PTAR1 (protein prenyltransferase alpha subunit repeat containing 1)
- BTBD1 (BTB domain containing 1)

Weak evidence from PAR-CLIP, PMID 22100165 (8):
SMIM19 AEN ZNF236 OCA2 MRO CHD8 BCL2L13 TPST2

Weak evidence from PAR-CLIP, PMID 22291592 (2):
ATG7, TUBAL3

Weak evidence from PAR-CLIP, PMID 23446348 (7):
ANKRD45, LNPEP, IRAK4, FKBP1A, SF3B3, GATAD2B, TMEM145

Weak evidence from PAR-CLIP, PMID 23592263 (100):
ABHD14B, ABHD2, ACVR1B, AMER1, AP1S1, APH1A, ARRB2, ASXL3, B3GALT5, BAZ2A, BCL2L2-PABPN1, CALR, CBS, CDK14, CLCN5, CNOT6L, DDX11, DDX19B, DNAJC8, DPM2, DTHD1, EPB41L4B, ERG28, FBXL18, FBXO21,
FIZ1, FOXC1, FURIN, G3BP1, GBA2, GPR107, GPR35, GRSF1, HMGA1, KCND1, KDM5C, KLHDC3, KLLN, LENG8, MAP3K9, MAT2A, METTL6, MEX3A, MINK1, MORN4, MPRIP, MRRF, MSN, MUL1, NOL10,
NRBP1, NTN1, OLR1, PABPN1, PAQR5, PDE4D, PIGP, PKNOX2, PPFIA3, PRICKLE4, PRRC2A, PRSS16, RAB36, RAB7A, RARA, RASGRP3, REPIN1, RNF11, RNF41, SDK1, SESN2, SH3RF1, SIX3, SLC27A1, SLC35F6,
SLC38A4, SLC9A1, SPART, SREBF1, SREBF2, STING1, TAB2, TAF12, TLR5, TMEM81, TNPO2, TRMT9B, UBE4B, UBTF, UPK2, VPS37C, YWHAE, ZBTB33, ZBTB7B, ZC3HAV1L, ZFYVE27, ZNF394, ZNF467, ZNF689, ZNF875

Weak evidence from PAR-CLIP, PMID 24398324 (2):
ZCCHC3, VPS4A

Weak evidence from PAR-CLIP, PMID 26701625 (30):
- ZNF385A (zinc finger protein 385A)
- SLC16A3 (solute carrier family 16 member 3)
- HDAC5 (histone deacetylase 5)
- MAFG (MAF bZIP transcription factor G)
- RAB3A (RAB3A, member RAS oncogene family)
- JAKMIP3 (Janus kinase and microtubule interacting protein 3)
- C10orf95 (chromosome 10 open reading frame 95)
- NACC1 (nucleus accumbens associated 1)
- ZNF496 (zinc finger protein 496)
- MKNK2 (MAPK interacting serine/threonine kinase 2)
- SUSD6 (sushi domain containing 6)
- FBXO44 (F-box protein 44)
- SMARCD1 (SWI/SNF related BAF chromatin remodeling complex subunit D1)
- MCL1 (MCL1 apoptosis regulator, BCL2 family member)
- HNRNPC (heterogeneous nuclear ribonucleoprotein C)
- KDM6B (lysine demethylase 6B)
- LSM2 (LSM2 homolog, U6 small nuclear RNA and mRNA degradation associated)
- FN3K (fructosamine 3 kinase)
- NPTXR (neuronal pentraxin receptor)
- NCEH1 (neutral cholesterol ester hydrolase 1)
- SBNO1 (strawberry notch homolog 1)
- SMYD5 (SMYD family member 5)
- EDF1 (endothelial differentiation related factor 1)
- ELFN2 (extracellular leucine rich repeat and fibronectin type III domain containing 2)
- CFL1 (cofilin 1)
- PTPN9 (protein tyrosine phosphatase non-receptor type 9)
- STIP1 (stress induced phosphoprotein 1)
- CHERP (calcium homeostasis endoplasmic reticulum protein)
- UBE2D3 (ubiquitin conjugating enzyme E2 D3)
- LIMK1 (LIM domain kinase 1)

Weak evidence from PAR-CLIP, PMID 27292025 (6):
- CLDN12 (claudin 12)
- IPO7 (importin 7)
- STIM1 (stromal interaction molecule 1)
- DUSP8 (dual specificity phosphatase 8)
- ZNF423 (zinc finger protein 423)
- TRMT2B (tRNA methyltransferase 2B)
